Organism: Homo sapiens
Source: CORUM
Purification: surface plasmon resonance
Reference: PMID 16303135

Subunits (3):
- MSH2 (mutS homolog 2): DNA mismatch repair protein Msh2
- MSH6 (mutS homolog 6): DNA mismatch repair protein Msh6
- PCNA (proliferating cell nuclear antigen): Proliferating cell nuclear antigen

Complex: PCNA-MSH2-MSH6 complex
The authors show that PCNA interacts with MSH2-MSH6 with a higher affinity than with MLH1-PMS1.
Functions: nucleus; DNA replication; DNA repair
